(3,4,5-trimethoxy-N-(2-methoxyethyl)-N-(4-phenyl-2-thiazolyl)benzamide
Rattus norvegicus, Comparative Toxicogenomics Database, MeSH C000612090

Effects on cell and tissue processes:
- (3,4,5-trimethoxy-N-(2-methoxyethyl)-N-(4-phenyl-2-thiazolyl)benzamide results in increased chloride channel activity, in Cerebral Arteries, Muscle Cells (PMID 25573456)
- 9-phenanthrol inhibits the reaction [(3,4,5-trimethoxy-N-(2-methoxyethyl)-N-(4-phenyl-2-thiazolyl)benzamide results in increased chloride channel activity], in Cerebral Arteries, Muscle Cells (PMID 25573456)
- (3,4,5-trimethoxy-N-(2-methoxyethyl)-N-(4-phenyl-2-thiazolyl)benzamide results in increased positive regulation of artery smooth muscle contraction, in Aorta (PMID 33872679)
- (3,4,5-trimethoxy-N-(2-methoxyethyl)-N-(4-phenyl-2-thiazolyl)benzamide results in increased positive regulation of artery smooth muscle contraction, in Mesenteric Arteries (PMID 33872679)
- Nimodipine inhibits the reaction [(3,4,5-trimethoxy-N-(2-methoxyethyl)-N-(4-phenyl-2-thiazolyl)benzamide results in increased positive regulation of artery smooth muscle contraction], in Aorta (PMID 33872679)
- Nimodipine inhibits the reaction [(3,4,5-trimethoxy-N-(2-methoxyethyl)-N-(4-phenyl-2-thiazolyl)benzamide results in increased positive regulation of artery smooth muscle contraction], in Mesenteric Arteries (PMID 33872679)
- T16AInh-A01 inhibits the reaction [(3,4,5-trimethoxy-N-(2-methoxyethyl)-N-(4-phenyl-2-thiazolyl)benzamide results in increased positive regulation of artery smooth muscle contraction], in Aorta (PMID 33872679)
- T16AInh-A01 inhibits the reaction [(3,4,5-trimethoxy-N-(2-methoxyethyl)-N-(4-phenyl-2-thiazolyl)benzamide results in increased positive regulation of artery smooth muscle contraction], in Mesenteric Arteries (PMID 33872679)
